Pathway figure: Circadian regulation of complement immune system
Paper: Circadian Clock and Complement Immune System—Complementary Control of Physiology and Pathology?. Pooja Shivshankar, et al. Front Cell Infect Microbiol. 2020;10:418. PMC7456827, F1
Candidate Homo sapiens genes, from OCR of the figure and alias matching: C3, C2, PER3, PER2, CRY1, CRY2, CLOCK, BMAL1, DBP, NFIL3, RORA

Caption: Circadian regulation of complement immune system. The stepwise schema of three different Complement cascade pathways originating from three different stimuli is depicted in the top panel. (1) The classical pathway is being activated by antigen (from pathogens or self-antigens) and antibody (IgM and IgG) interaction, leading to activation of C3. (2) The Lectin pathway recognizes pathogen-associated carbohydrate moieties via lectins, and leading to activation of C3, by classical C3 convertase. (3) The alternate complement pathway is activated through spontaneous hydrolysis of C3 and binding of C3b to the pathogens or self-antigens directly to further activate C3, by C3 convertase. C3 activation to generate C5 convertase, thereby activating Membrane attack complex (MAC) formation. C3a and C5a are the two anaphylatoxins that signal through their respective receptors, C3aR and C5aR1 on myeloid and non-myeloid cells, and enhance inflammation and chemotaxis. These inflammatory pathways are tightly regulated under normal physiological conditions by circadian Clock:BMAL1 regulated signaling, that involves three circuits: The first circuit involves the transcriptional activation of Clock-BMAL1 control proteins, Per1-3/Cry1-2, Rev-erbα/β, and DBP/NFIL-3. Cry and Per regulate Clock: BMAL1 expression by binding to the Clock subunit at the E-box enhancer elements and repressing Clock: BMAL1-mediated transcriptional activation of several Circadian controlled genes (CCGs), besides the three circadian loops. The second circuit of repression involves Rev-ERBα along with RORα (RAR-related orphan receptor alpha (RORα), repressing BMAL1 by the ROR/REV-ERB-response element (RORE)-dependent mechanism. The third circuit employs NFIL-3 and DBP-mediated repression of Per 1,2,3 along with several proinflammatory mediators' expression, and CCGs, thereby controlling complement activation and exacerbated inflammation. Explanations of these pathways are detailed in the text.
